CD320: pathway-derived functional interactions
Reactome functional interaction network. Organism: Homo sapiens.

CD320 acts on [catalysis, same complex, shared input] TCN2.